Decrease, Number of worker bees leads to Death/Failure, Colony
Key event relationship 559, AOP-Wiki
Upstream event: Decrease, Number of worker bees
Downstream event: Death/Failure, Colony

Part of:
- Increased metabolic stress contributes to abnormal foraging and leads to colony loss/failure (AOP 81)
- Suppression of immune system contributes to abnormal foraging and leads to colony loss/failure (AOP 85)